Automatic matches of the figure's words to Homo sapiens gene names (unchecked): GPR162

Caption: Schematic pathway of the cyclooxygenase pathway showing conversion of arachidonic acid to prostanoids. The fatty acid arachidonic acid is released from the membrane phospholipids by several forms of phospholipase A2, which have previously been activated by one of a range of stimuli. The free arachidonic acid is converted to the cyclic endoperoxides prostaglandin G2 and prostaglandin H2 by the sequential COX and HOX actions of PGHS-1 or PGHS-2; these isoforms both have dual COX and HOX activity. Aspirin inhibits the conversion of free arachidonic acid to prostaglandin G2 by inhibiting the COX activity of PGHS-1 or PGHS-2. Prostaglandin H2 is converted into a range of prostanoids by tissue-specific isomerases; therefore, the inhibition of this pathway prevents (or reduces) the downstream activation of a superfamily of G-protein-coupled receptors by these prostanoids. Prostacyclin binds to both a transmembrane G-protein coupled receptor and to PPARγ, a nuclear receptor. Abbreviations: ASA, acetylsalicylic acid; COX, cyclooxygenase; HOX, hydroperoxidase; NSAIDs, nonsteroidal anti-inflammatory drugs; PGHS, prostaglandin H synthase; PPARγ, peroxisome proliferator-activated receptor γ.
Paper: Lung cancer chemoprevention: current status and future prospects. Robert L. Keith, et al. Nat Rev Clin Oncol. ;10(6):334-343. PMC4687734, Figure 2
Pathway figure: Schematic pathway of the cyclooxygenase pathway showing conversion of arachidonic acid to prostanoids
